Tafa5 (MGI:MGI:2146182)
GO-CAM causal activity model. Organism: Mus musculus.

Annotated activities:
- Tafa5 has G protein-coupled receptor binding [sequence orthology: PMID 29453251]
- Tafa5 acts causally upstream of or within G protein-coupled receptor signaling pathway [sequence orthology: PMID 29453251]
- Tafa5 acts causally upstream of or within negative regulation of vascular associated smooth muscle cell proliferation [sequence orthology: PMID 29453251]
- Tafa5 acts causally upstream of or within negative regulation of vascular associated smooth muscle cell migration [sequence orthology: PMID 29453251]
- Tafa5 acts causally upstream of or within negative regulation of vascular wound healing (occurs in femoral artery) [direct assay: PMID 29453251]
- Tafa5 acts causally upstream of or within negative regulation of vascular wound healing [sequence orthology: PMID 29453251]
- Tafa5 has receptor ligand activity [sequence orthology: PMID 29453251]
Other statements:
- Tafa5 (located in cytoplasm (part of corpus callosum; part of glial cell)) [direct assay: PMID 31543758]
- Tafa5 (located in cytoplasm (part of neuron; part of cerebellar cortex)) [direct assay: PMID 31543758]
- Tafa5 (located in extracellular region) [direct assay: PMID 29453251]